Riboflavin biosynthesis in Syntrophomonas wolfei subsp. wolfei (strain DSM 2245B / Goettingen)

Class: Cofactor biosynthesis

Sub-pathway: 2-hydroxy-3-oxobutyl phosphate from D-ribulose 5-phosphate
Step 1 of 1: Riboflavin biosynthesis protein RibBA, gene ribBA (Swol_1220), UniProt Q0AXM5, EC 4.1.99.12, 3.5.4.25
  D-ribulose 5-phosphate = (2S)-2-hydroxy-3-oxobutyl phosphate + formate + H(+) [RHEA:18457]
  GTP + 4 H2O = 2,5-diamino-6-hydroxy-4-(5-phosphoribosylamino)-pyrimidine + formate + 2 phosphate + 3 H(+) [RHEA:23704]
  Cofactors: Mg(2+), Mn(2+), Zn(2+)
  Evidence for the pathway: by sequence model

Sub-pathway: 5-amino-6-(D-ribitylamino)uracil from GTP
Step 1 of 4: Riboflavin biosynthesis protein RibBA, gene ribBA (Swol_1220), UniProt Q0AXM5, EC 4.1.99.12, 3.5.4.25
  D-ribulose 5-phosphate = (2S)-2-hydroxy-3-oxobutyl phosphate + formate + H(+) [RHEA:18457]
  GTP + 4 H2O = 2,5-diamino-6-hydroxy-4-(5-phosphoribosylamino)-pyrimidine + formate + 2 phosphate + 3 H(+) [RHEA:23704]
  Cofactors: Mg(2+), Mn(2+), Zn(2+)
  Function: Catalyzes the conversion of D-ribulose 5-phosphate to formate and 3,4-dihydroxy-2-butanone 4-phosphate.
  Function: Catalyzes the conversion of GTP to 2,5-diamino-6-ribosylamino-4(3H)-pyrimidinone 5'-phosphate (DARP), formate and pyrophosphate.
  Evidence for the pathway: by sequence model
